MNXR149123: R05108

Reaction: UDP-N-acetyl-alpha-D-galactosamine (MNXM1100890) + alpha-L-fucosyl-(1->2)- beta-D-galactosyl-(1->3)-N-acetyl-beta-D-glucosaminyl-(1->3)-beta-D-galactosyl-(1->4)-beta-D-glucosyl-(1<->1')-N-acylsphing-4-enine (MNXM730678) = UDP (MNXM1102128) + alpha-D-GalNAc-(1->3)-[alpha-L-Fuc-(1->2)]-beta-D-Gal-(1->3)-beta-D-GlcNAc-(1->3)-beta-D-Gal-(1->4)-beta-D-Glc-(1->1')-Cer (MNXM729469)
Not balanced or not checked.
Compounds:
- UDP-N-acetyl-alpha-D-galactosamine (MNXM1100890; chebi:67138), C17H25N3O17P2, charge -2, SMILES CC(=O)N[C@H]1[C@@H](OP(=O)([O-])OP(=O)([O-])OC[C@H]2O[C@@H](N3C=CC(=O)NC3=O)[C@H](O)[C@@H]2O)O[C@H](CO)[C@H](O)[C@@H]1O
- alpha-L-fucosyl-(1->2)- beta-D-galactosyl-(1->3)-N-acetyl-beta-D-glucosaminyl-(1->3)-beta-D-galactosyl-(1->4)-beta-D-glucosyl-(1<->1')-N-acylsphing-4-enine (MNXM730678; chebi:28743), C51H89N2O27*, charge 0, SMILES [*]C(=O)N[C@@H](CO[C@@H]1O[C@H](CO)[C@@H](O[C@@H]2O[C@H](CO)[C@H](O)[C@H](O[C@@H]3O[C@H](CO)[C@@H](O)[C@H](O[C@@H]4O[C@H](CO)[C@H](O)[C@H](O)[C@H]4O[C@@H]4O[C@@H](C)[C@@H](O)[C@@H](O)[C@@H]4O)[C@H]3NC(C)=O)[C@H]2O)[C@H](O)[C@H]1O)[C@H](O)/C=C/CCCCCCCCCCCCC
- UDP (MNXM1102128; chebi:58223), C9H11N2O12P2, charge -3, SMILES O=C1C=CN([C@@H]2O[C@H](COP(=O)([O-])OP(=O)([O-])[O-])[C@@H](O)[C@H]2O)C(=O)N1
- alpha-D-GalNAc-(1->3)-[alpha-L-Fuc-(1->2)]-beta-D-Gal-(1->3)-beta-D-GlcNAc-(1->3)-beta-D-Gal-(1->4)-beta-D-Glc-(1->1')-Cer (MNXM729469; chebi:62650), C59H102N3O32*, charge 0, SMILES [*]C(=O)N[C@@H](CO[C@@H]1O[C@H](CO)[C@@H](O[C@@H]2O[C@H](CO)[C@H](O)[C@H](O[C@@H]3O[C@H](CO)[C@@H](O)[C@H](O[C@@H]4O[C@H](CO)[C@H](O)[C@H](O[C@H]5O[C@H](CO)[C@H](O)[C@H](O)[C@H]5NC(C)=O)[C@H]4O[C@@H]4O[C@@H](C)[C@@H](O)[C@@H](O)[C@@H]4O)[C@H]3NC(C)=O)[C@H]2O)[C@H](O)[C@H]1O)[C@H](O)/C=C/CCCCCCCCCCCCC

The same reaction in each source database:
- KEGG R05108: Fuc-alpha1->2Gal-beta1->3GlcNAc-beta1->3Gal-beta1->4Glc-beta1-1'Cer + UDP-N-acetyl-D-galactosamine <=> Type A glycolipid + UDP
- ModelSEED rxn06857 (R05108): UDP-N-acetyl-D-galactosamine + Fuc-alpha1->2Gal-beta1->3GlcNAc-beta1->3Gal-beta1->4Glc-beta1-1'Cer = UDP + Type A glycolipid
